Data on one enzyme class from the literature (BRENDA)
Reaction: CTP + D-ribitol 5-phosphate = diphosphate + CDP-ribitol

Shaw, D.R.D. Phosphorolysis and enzymic synthesis of cytidine diphosphate glycerol and cytidine diphosphate ribitol (1962), Biochem. J., 82, 297-312.
Organisms: Bacillus subtilis, Chlorella vulgaris, Lactiplantibacillus plantarum, Lactococcus lactis, Propionibacterium freudenreichii subsp. shermanii, Saccharomyces cerevisiae, Staphylococcus aureus
Natural substrates and products: CTP + D-ribitol 5-phosphate -> diphosphate + CDPribitol [Lactiplantibacillus plantarum, Staphylococcus aureus, Bacillus subtilis, Saccharomyces cerevisiae, Lactococcus lactis, Propionibacterium freudenreichii subsp. shermanii, Chlorella vulgaris]
Localisation: soluble [Lactiplantibacillus plantarum, Staphylococcus aureus, Bacillus subtilis, Saccharomyces cerevisiae, Lactococcus lactis, Propionibacterium freudenreichii subsp. shermanii, Chlorella vulgaris]

Cheah, S.C.; Hussey, H.; Baddiley, J. Control of synthesis of wall teichoic acid in phosphate-starved cultures of Bacillus subtilis W23 (1981), Eur. J. Biochem., 118, 497-500.
Organisms: Bacillus subtilis, Bacillus subtilis W23
Natural substrates and products: enzyme functions possibly in synthesis of teichoic acids, repression of enzyme synthesis occurs at the onset of phosphate starvation [Bacillus subtilis, Bacillus subtilis W23]

Follens, A.; Veiga-da-Cunha, M.; Merckx, R.; van Schaftingen, E.; van Eldere, J. acs1 of Haemophilus influenzae type a capsulation locus region II encodes a bifunctional ribulose 5-phosphate reductase- CDP-ribitol pyrophosphorylase (1999), J. Bacteriol., 181, 2001-2007.
Organisms: Haemophilus influenzae
Natural substrates and products: CTP + D-ribitol 5-phosphate -> diphosphate + CDPribitol
Substrates and products: CTP + D-arabitol 5-phosphate -> diphosphate + CDParabitol; enzyme has also ribitol 5-phosphate dehydrogenase activity; no activity with erythritol 4-phosphate, sorbitol 6-phosphate and UTP
KM: 0.037 mM for D-ribitol 5-phosphate (pH 7.1, 30°C); 0.15 mM for CTP (pH 7.1, 30°C)
Specific activity: 15.7 µmol/min/mg (CDP-ribitol pyrophosphorylase activity); 37.5 µmol/min/mg (ribitol 5-phosphate dehydrogenase activity)
Molecular weight: 53000 Da (SDS-PAGE)
pH optimum: 7.1 (same enzyme activity at pH 7.1 and pH 8); 8 (same enzyme activity at pH 7.1 and pH 8)
Temperature optimum: 30 °C (assay at)
Thermal stability: 23 °C (50% loss of activity after 2 h in 20 mM HEPES, 1 mM DTT and 0.5mg/ml bovine serum albumin, decrease of activity can be prevented by addition of 0.005 mM CTP)
Stability: unstable, 50% loss of activity after 2 h at 23°C in 20 mM HEPES, 1 mM DTT and 0.5mg/ml bovine serum albumin, decrease of activity can be prevented by addition of 0.05 mM CTP
Cloning: expressed in Escherichia coli
Purification: enzyme copurifies with ribitol 5-phosphate dehydrogenase activity

Zolli, M.; Kobric, D.J.; Brown, E.D. Reduction precedes cytidylyl transfer without substrate channeling in distinct active sites of the bifunctional CDP-ribitol synthase from Haemophilus influenzae (2001), Biochemistry, 40, 5041-5048.
Organisms: Haemophilus influenzae
Natural substrates and products: CTP + D-ribitol 5-phosphate -> diphosphate + CDPribitol
Substrates and products: enzyme has also ribitol 5-phosphate dehydrogenase activity; no activity with ATP, GTP, UTP, ADP or CDP
KM: 0.092 mM for CTP (pH 7.2, 25°C, K386A mutant); 0.099 mM for CTP (pH 7.2, 25°C); 0.12 mM for D-ribitol 5-phosphate (pH 7.2, 25°C, K386A mutant); 0.13 mM for D-ribitol 5-phosphate (pH 7.2, 25°C); 0.39 mM for CTP (pH 7.2, 25°C, R18A mutant); 1 mM for D-ribitol 5-phosphate (pH 7.2, 25°C, R18A mutant)
kcat: 0.14 s-1 for D-ribitol 5-phosphate (pH 7.2, 25°C, R18A mutant); 9.7 s-1 for D-ribitol 5-phosphate (pH 7.2, 25°C, K386A mutant); 13 s-1 for D-ribitol 5-phosphate (pH 7.2, 25°C, wild-type enzyme)
Variants: K368A (kinetic values similar to wild-type enzyme); R18A (reduced enzyme activity)

Pereira, M.P.; Brown, E.D. Bifunctional catalysis by CDP-ribitol synthase: convergent recruitment of the reductase and cytidylyltransferase activities in Haemophilus influenzae and Staphylococcus aureus (2004), Biochemistry, 43, 11802-11812.
Organisms: Haemophilus influenzae, Staphylococcus aureus
Substrates and products: CTP + D-ribitol 5-phosphate -> diphosphate + CDP-ribitol (ordered bi-bi mechanism) [Haemophilus influenzae]; CTP + D-ribitol 5-phosphate -> diphosphate + CDP-ribitol (tarI encodes an orthologue of the cytidylyltransferase domain of Bcs1 from Haemophilus influenzae and tarJ encodes an analogue of the reductase domain of Bcs1, TarI and TyrJ form a functional CDP-ribitol synthase complex. Release and free diffusion of the intermediate ribitol 5-phosphate without channelling between active sites, ordered bi-bi mechanism) [Staphylococcus aureus]
Inhibitors (-): CDP-ribitol (competitive versus CTP) [Haemophilus influenzae, Staphylococcus aureus]; diphosphate [Haemophilus influenzae, Staphylococcus aureus]
Ki: Ki(intercept) and Ki(slope)-values [Staphylococcus aureus, Haemophilus influenzae]
KM: 0.00851 mM for CTP (pH 7.2) [Haemophilus influenzae]; 0.0147 mM for D-ribitol 5-phosphate (pH 7.2) [Haemophilus influenzae]; 0.0789 mM for CTP (pH 7.2) [Staphylococcus aureus]; 1.28 mM for D-ribitol 5-phosphate (pH 7.2) [Staphylococcus aureus]
kcat: 2.8 s-1 for CTP (pH 7.2) [Staphylococcus aureus]; 23.5 s-1 for CTP (pH 7.2) [Haemophilus influenzae]; 76.8 s-1 for CTP (pH 7.2) [Staphylococcus aureus]
Subunits: 2 * 26000 + 2 * 41000, TarI2J2, tarI encodes an orthologue of the cytidylyltransferase domain of Bcs1 from Haemophilus influenzae and tarJ encodes an analogue of the reductase domain of Bcs1, TarI and TyrJ form a functional CDP-ribitol synthase complex, SDS-PAGE [Staphylococcus aureus]; 2 * 53190, calculation from amino acid composition [Haemophilus influenzae]
Molecular weight: 26000 Da (2 * 26000 + 2 * 41000, TarI2J2, tarI encodes an orthologue of the cytidylyltransferase domain of Bcs1 from Haemophilus influenzae and tarJ encodes an analogue of the reductase domain of Bcs1, TarI and TyrJ form a functional CDP-ribitol synthase complex, SDS-PAGE) [Staphylococcus aureus]; 41000 Da (2 * 26000 + 2 * 41000, TarI2J2, tarI encodes an orthologue of the cytidylyltransferase domain of Bcs1 from Haemophilus influenzae and tarJ encodes an analogue of the reductase domain of Bcs1, TarI and TyrJ form a functional CDP-ribitol synthase complex, SDS-PAGE) [Staphylococcus aureus]; 53190 Da (2 * 53190, calculation from amino acid composition) [Haemophilus influenzae]; 106400 Da (amino acid composition) [Haemophilus influenzae]; 129000 Da (calculation from gel filtration and sedimentation velocity data) [Staphylococcus aureus]
Cloning: overexpression of TarI and TarJ individually from their respective genes using the T7 expression system [Staphylococcus aureus]

Allali-Hassani, A.; Pereira, M.P.; Navani, N.K.; Brown, E.D.; Li, Y. Isolation of DNA aptamers for CDP-ribitol synthase, and characterization of their inhibitory and structural properties (2007), Chembiochem, 8, 2052-2057.
Organisms: Haemophilus influenzae
Substrates and products: CTP + D-ribitol 5-phosphate -> diphosphate + CDP-ribitol
Purification: Hi Trap affinity nickel column chromatography and Superdex S200 gel filtration

Chen, S.C.; Yang, C.S.; Lin, C.T.; Chan, N.L.; Chang, M.C.; Chen, Y. Expression, purification, crystallization and preliminary X-ray analysis of ribitol-5-phosphate cytidylyltransferase from Bacillus subtilis (2012), Acta Crystallogr. Sect. F, 68, 1195-1197.
Organisms: Bacillus subtilis
Subunits: x * 25000, SDS-PAGE
Molecular weight: 25000 Da (x * 25000, SDS-PAGE)
pI: 5.7 (calculated)
Crystal structure: to 1.78 A resolution. Space group C2, dimer in the asymmetric unit

Praissman, J.L.; Willer, T.; Sheikh, M.O.; Toi, A.; Chitayat, D.; Lin, Y.Y.; Lee, H.; Stalnaker, S.H.; Wang, S.; Prabhakar, P.K.; Nelson, S.F.; Stemple, D.L.; Moore, S.A.; Moremen, K.W.; Campbell, K.P.; Wells, L. The functional O-mannose glycan on alpha-dystroglycan contains a phospho-ribitol primed for matriglycan addition (2016), eLife, 5, e14473.
Organisms: Homo sapiens
Natural substrates and products: CTP + D-ribitol 5-phosphate -> diphosphate + CDP-ribitol
Substrates and products: the enzyme is capable of generating CDP-ribitol or CDP-ribose using CTP and ribitol-5-phosphate or ribose-5-phosphate, respectively, but is not able to generate the sugar (alcohol) nucleotides with ribitol or ribose
Function: malfunction (defects in DPM1/2/3 and ISPD are considered tertiary dystroglycanopathies since they synthesize the sugar donors Dol-P-Man (POMT1/2) and CDP-ribitol (presumably Fukutin and/or FKRP) for subsequent glycosyltransferases); metabolism (ISPD, similar to the DPM1/2/3 enzyme complex that generates dolichol-phosphomannose for initial mannosylation, generates CDP-ribitol for ribosylation of the phosphotrisaccharide. Both of these processes are involved in the generation of donors for the enzymes involved in functional glycosylation of alpha-dystroglycan and as such congenital muscular dystrophy (CMD) resulting from these enzymes can then be referred to as tertiary dystroglycanopathies); physiological function (ISPD is a CDP-ribitol (ribose) diphosphorylase that generates the reduced sugar nucleotide for the insertion of ribitol in a phosphodiester linkage to the glycoprotein, the enzyme is employed for the synthesis of the required sugar (alcohol) nucleotide needed for ribitol insertion into the M3 glycan)
Localisation: cytosol
Cloning: recombinant expression of His-tagged enzyme in HEK-293F cells
Purification: recombinant His-tagged enzyme from HEK-293F cells

van Tol, W.; van Scherpenzeel, M.; Alsady, M.; Riemersma, M.; Hermans, E.; Kragt, E.; Tasca, G.; Kamsteeg, E.J.; Pennings, M.; van Beusekom, E.; Vermeulen, J.R.; van Bokhoven, H.; Voermans, N.C.; Willemsen, M.A.; Ashikov, A.; Lefeber, D.J. Cytidine diphosphate-ribitol analysis for diagnostics and treatment monitoring of cytidine diphosphate-l-ribitol pyrophosphorylase A muscular dystrophy (2019), Clin. Chem., 65, 1295-1306 .
Organisms: Homo sapiens, Mus musculus
Natural substrates and products: CTP + D-ribitol 5-phosphate -> diphosphate + CDP-ribitol [Homo sapiens, Mus musculus]
Source tissue: brain (highest activity) [Mus musculus]; cerebellum (highest activity) [Mus musculus]; heart [Homo sapiens, Mus musculus]; HEK-293 cell [Homo sapiens]; liver [Homo sapiens, Mus musculus]; skeletal muscle (highest activity) [Homo sapiens]; skeletal muscle (high activity) [Mus musculus]
Variants: A122P (the mutation potentially affects cytidyltransferase activity) [Homo sapiens]; A216D (the mutation potentially affects cytidyltransferase activity) [Homo sapiens]; G54A (the mutation potentially affects cytidyltransferase activity) [Homo sapiens]; R184G (the mutation potentially affects cytidyltransferase activity) [Homo sapiens]

Gerin, I.; Ury, B.; Breloy, I.; Bouchet-Seraphin, C.; Bolsee, J.; Halbout, M.; Graff, J.; Vertommen, D.; Muccioli, G.G.; Seta, N.; Cuisset, J.M.; Dabaj, I.; Quijano-Roy, S.; Grahn, A.; Van Schaftingen, E.; Bommer, G.T. ISPD produces CDP-ribitol used by FKTN and FKRP to transfer ribitol phosphate onto alpha-dystroglycan (2016), Nat. Commun., 7, 11534 .
Organisms: Mus musculus
Natural substrates and products: CTP + D-ribitol 5-phosphate <=> diphosphate + CDP-ribitol
Substrates and products: CTP + D-arabitol 5-phosphate -> diphosphate + CDP-arabitol (up to 10% activity compared to D-ribitol 5-phosphate); CTP + D-ribitol 5-phosphate <=> diphosphate + CDP-ribitol (highest activity); CTP + D-xylitol 5-phosphate -> diphosphate + CDP-xylitol (up to 10% activity compared to D-ribitol 5-phosphate); the enzyme has no activity with UTP, or in the presence of CTP and 2-C-methyl-D-erythritol 4-phosphate
Function: metabolism (CDP-ribitol pyrophosphorylase activity of the enzyme is required for correct alpha-dystroglycan glycosylation)
Localisation: cytoplasm
Source tissue: muscle; myotube
Cloning: expressed in Sf9 insect cells

Enzyme: EC 2.7.7.40: D-ribitol-5-phosphate cytidylyltransferase.
Class: Transferases > Transferring phosphorus-containing groups > Nucleotidyltransferases
Synonyms: Bcs1, CDP-ribitol pyrophosphorylase, CDP-ribitol synthase, CDPribitol pyrophosphorylase, cytidine diphosphate ribitol pyrophosphorylase, Cytidine diphosphoribitol pyrophosphorylase, cytidylyltransferase, cytidylyltransferase, ribitol 5-phosphate, ribitol 5-phosphate cytidylyltransferase, TarI, TarIJ
KEGG pathways: Pentose and glucuronate interconversions
MetaCyc pathways: alpha-dystroglycan glycosylation; poly(ribitol phosphate) wall teichoic acid biosynthesis I (B. subtilis); poly(ribitol phosphate) wall teichoic acid biosynthesis II (S. aureus); type IV lipoteichoic acid biosynthesis (S. pneumoniae)
Cheah 1981, Protein: W23 [Bacillus subtilis, Bacillus subtilis W23]
Pereira 2004, Names used: Bcs1 [Haemophilus influenzae]; cytidylyltransferase [Staphylococcus aureus, Haemophilus influenzae]; TarIJ [Staphylococcus aureus]
Allali-Hassani 2007, Names used: Bcs1 (harbors both ribulose 5-phosphate reductase activity and ribitol 5-phosphate cytidylyltransferase activity); CDP-ribitol synthase; ribitol 5-phosphate cytidylyltransferase
Chen 2012, Protein: tarI (Q8RKI9)
Chen 2012, Names used: TarI
Praissman 2016, Protein: CRPPA (A4D126)
Praissman 2016, Names used: CDP-ribitol (ribose) pyrophosphorylase; IspD
van Tol 2019, Protein: CRPPA (A4D126) [Homo sapiens]; Crppa (Q5RJG7) [Mus musculus]
van Tol 2019, Names used: CDP-L-ribitol pyrophosphorylase A [Homo sapiens, Mus musculus]; CRPPA [Homo sapiens, Mus musculus]; cytidine diphosphate-l-ribitol pyrophosphorylase A [Homo sapiens, Mus musculus]; IspD [Homo sapiens, Mus musculus]
Gerin 2016, Protein: Crppa (Q5RJG7)
Gerin 2016, Names used: CDP-ribitol pyrophosphorylase; isoprenoid synthase domain-containing protein; IspD